# partitioning defective protein 3
KEGG ortholog K04237
Symbol: PARD3

## Pathways
* Rap1 signaling pathway (map04015)
* Chemokine signaling pathway (map04062)
* Endocytosis (map04144)
* Axon guidance (map04360)
* Hippo signaling pathway (map04390)
* Hippo signaling pathway - fly (map04391)
* IgSF CAM signaling (map04517)
* Adherens junction (map04520)
* Tight junction (map04530)
* Human papillomavirus infection (map05165)

## Functional classification
* KEGG Orthology (KO) > Brite Hierarchies > Protein families: metabolism > Protein phosphatases and associated proteins
* Protein phosphatases and associated proteins > Protein serine/threonine phosphatases > Phosphoprotein phosphatases (PPPs) > Protein phosphatase-1 > PP1-interacting proteins (PIPs)

## Genes in model organisms
* Homo sapiens (human): PARD3
* Mus musculus (house mouse): Pard3
* Drosophila melanogaster (fruit fly): baz
* Caenorhabditis elegans (nematode): par-3
* Rattus norvegicus (rat): Pard3
* Danio rerio (zebrafish): pard3aa, pard3ab

## References
* Khazaei MR and Puschel AW. Phosphorylation of the par polarity complex protein Par3 at serine 962 is mediated by aurora a and regulates its function in neuronal polarity. J Biol Chem 284:33571-9 (2009) doi:10.1074/jbc.M109.055897
* Gao L et al. Multiple splice variants of Par3 and of a novel related gene, Par3L, produce proteins with different binding properties. Gene 294:99-107 (2002) doi:10.1016/S0378-1119(02)00681-9
